Curated chemical-gene interactions, Comparative Toxicogenomics Database
Organism: Homo sapiens

Interactions in context:
- the compound inhibits the reaction [cobaltous chloride results in increased activity of HIF1A protein] (PMID 17082639)
- the compound inhibits the reaction [cobaltous chloride results in increased expression of HIF1A protein] (PMID 17082639)

Compound: R 59949 (MeSH C058544)
